Text mining of the figure suggests these Homo sapiens genes: NFKB1, ACTA2, ACTA1, ACTC1, HSPD1, ACTB, ACTG1, ACTG2, HSPB1

Caption: Hypothetical mechanisms underlying prior-acute-short-stress protects against pancreatitis. Pancreatic insults may provoke dysregulation of enzyme secretion, premature protease activation and inflammatory acinar response, which result in the development of pancreatitis. Different stressors such as hyperthermia, hypothermia, hypoxia, energy depletion and chemicals, can induce pancreatic heat shock proteins (HSP) by a prior-acute-short-stress exposition. Distinct HSP avoid the disruption of the actin cytoskeleton, zymogen/lysosomal enzyme colocalization and activation of the pro-inflammatory nuclear factor-kappa beta (NF-κB) caused by the pancreatic insult. These HSP-mediated effects seem responsible for the protection against pancreatitis. The specific pathway inhibited by each HSP is depicted in green.
Paper: Acute pancreatitis: The stress factor. Marcelo G Binker, et al. World J Gastroenterol. 2014 May 21;20(19):5801-5807. PMC4024789, F1
Pathway figure: Hypothetical mechanisms underlying prior-acute-short-stress protects against pancreatitis
